ATP-dependent RNA helicase DDX1 (gene DDX1, UniProt Q92499, HMDBP11663, locus 2p24); also called DEAD box protein 1, DEAD box protein retinoblastoma, DBP-RB

Organism: Homo sapiens
EC: 3.6.4.13
Specific function: Acts as an ATP-dependent RNA helicase, able to unwind both RNA-RNA and RNA-DNA duplexes. Possesses 5' single-stranded RNA overhang nuclease activity. Possesses ATPase activity on various RNA, but not DNA polynucleotides. May play a role in RNA clearance at DNA double-strand breaks (DSBs), thereby facilitating the template-guided repair of transcriptionally active regions of the genome. Together with RELA, acts as a coactivator to enhance NF-kappa-B-mediated transcriptional activation. Acts as a positive transcriptional regulator of cyclin CCND2 expression. Binds to the cyclin CCND2 promoter region. Associates with chromatin at the NF-kappa-B promoter region via association with RELA. Binds to poly(A) RNA. May be involved in 3'-end cleavage and polyadenylation of pre-mRNAs. Required for HIV-1 Rev function as well as for HIV-1 replication. Binds to the RRE sequence of HIV-1 mRNAs.

Associated metabolites:
Adenosine triphosphate; Water; ADP; Phosphate

Gene Ontology:
Biological process: double-strand break repair; response to virus; DNA duplex unwinding; regulation of translational initiation; response to exogenous dsRNA; spliceosomal complex assembly; multicellular organismal development; transcription, DNA-dependent; regulation of transcription, DNA-dependent
Cellular component: tRNA-splicing ligase complex; cytoplasmic stress granule; cleavage body
Molecular function: poly(A) RNA binding; ATP binding; chromatin binding; nuclease activity; exonuclease activity; double-stranded RNA binding; DNA/RNA helicase activity; DNA binding; transcription cofactor activity; ATP-dependent helicase activity; RNA helicase activity